menaquinone reductase, iron-sulfur cluster-binding subunit
KEGG ortholog K23301
Symbol: qrcC
EC: 1.97.-.-

## Functional classification
KEGG Orthology (KO) > Brite Hierarchies > Protein families: signaling and cellular processes > Transporters
Transporters > Other transporters > Transmembrane electron carriers

## Cross-references
COG: COG0437
TC: 5.A.3

## References
Venceslau SS et al. The Qrc membrane complex, related to the alternative complex III, is a menaquinone reductase involved in sulfate respiration. J Biol Chem 285:22774-83 (2010) doi:10.1074/jbc.M110.124305
